probable aconitate hydratase probable aconitase (PA0794)

Organism: Pseudomonas aeruginosa PAO1
Location: Cytoplasmic
General function: metabolic process

Reactions:
citrate => cis-aconitate + H2O

Gene Ontology:
Process: metabolic process